Reaction: GTP + Reduced-flavodoxins = Oxidized-flavodoxins + dGTP + H2O
Not balanced or not checked.

The same reaction in each source database:
- ModelSEED: GTP + 2 H+ + Reduced-flavodoxins = H2O + dGTP + Oxidized-flavodoxins

Names: RXN0-746.c

Source identifiers: ModelSEED rxn26474
MetaNetX MNXR177763
